omega-carboxymenaquinone-4 (cpd35087) in ModelSEED biochemistry

formula C31H37O4, charge -1, mass 473.631; SMILES CC1=C(C/C=C(\C)CC/C=C(\C)CC/C=C(\C)CC/C=C(\C)C(=O)[O-])C(=O)c2ccccc2C1=O; InChIKey UYLKJIDCJOUGLL-ZGAULBRSSA-M

MetaCyc CPD-21313

Formed in:
- O2 + Reduced flavin + omega-oxomenaquinone-4 <=> H2O + 2 H+ + Flavin + omega-carboxymenaquinone-4 (rxn42447)
- 3 O2 + 3 Reduced flavin + MK-4 <=> 4 H2O + 4 H+ + 3 Flavin + omega-carboxymenaquinone-4 (rxn44885)
Consumed in:
- omega-carboxymenaquinone-4 => D-glucuronosyl-(4E)-4-methyl-6-(3-methyl-1,4-dioxonaphthalen-2-yl)hex-4-enoate (rxn45788)